4-methylpentanoyl-CoA (cpd33312) in ModelSEED biochemistry

formula C27H42N7O17P3S, charge -4, mass 861.647; SMILES CC(C)CCC(=O)SCCNC(=O)CCNC(=O)[C@H](O)C(C)(C)COP(=O)([O-])OP(=O)([O-])OC[C@H]1O[C@@H](n2cnc3c(N)ncnc32)[C@H](O)[C@@H]1OP(=O)([O-])[O-]; InChIKey GESPQCUXDWNNGU-HDRQGHTBSA-J

Synonyms: isocaproyl-CoA

MetaCyc CPD-17494; ChEBI 131445

Formed in:
- NADH + H+ + 4-methylpent-2-enoyl-CoA => NAD + 4-methylpentanoyl-CoA (rxn40585, EC 1.3.1.44)
- ATP + CoA + 4-methylpentanoate <=> PPi + AMP + 4-methylpentanoyl-CoA (rxn56213)
Consumed in:
- D-2-Hydroxyisocaproate + 4-methylpentanoyl-CoA <=> (R)-2-hydroxyisocaproyl-CoA + 4-methylpentanoate (rxn42773, EC 2.8.3.24)
- H2O + 4-methylpentanoyl-CoA => CoA + H+ + 4-methylpentanoate (rxn53818)